MNXR116719: reaction in the MetaNetX namespace

Reaction: an L-cysteinyl-[PchE non-ribosomal peptide synthase] (MNXM1089772) + H(+) (MNXM1) + AMP (MNXM728294) = a [PchE non-ribosomal peptide synthase] (MNXM12589) + L-cysteinyl-5'-AMP (MNXM7232)
Mass and charge balanced.
Compounds:
- an L-cysteinyl-[PchE non-ribosomal peptide synthase] (MNXM1089772; metacycM:L-cysteinyl-PchE), C17H31N4O9PS2*2, charge 0, SMILES [*]N[C@@H](COP(=O)([O-])OCC(C)(C)[C@@H](O)C(=O)NCCC(=O)NCCSC(=O)[C@@H]([NH3+])CS)C([*])=O
- H(+) (MNXM1; mnx:PROTON), H, charge 1, SMILES [H+]
- AMP (MNXM728294; chebi:456215), C10H12N5O7P, charge -2, SMILES NC1=NC=NC2=C1N=CN2[C@@H]1O[C@H](COP(=O)([O-])[O-])[C@@H](O)[C@H]1O
- a [PchE non-ribosomal peptide synthase] (MNXM12589; metacycM:PchE), C14H25N3O8PS*2, charge -1, SMILES [*]N[C@@H](COP(=O)([O-])OCC(C)(C)[C@@H](O)C(=O)NCCC(=O)NCCS)C([*])=O
- L-cysteinyl-5'-AMP (MNXM7232; chebi:144924), C13H19N6O8PS, charge 0, SMILES NC1=NC=NC2=C1N=CN2[C@@H]1O[C@H](COP(=O)([O-])OC(=O)[C@@H]([NH3+])CS)[C@@H](O)[C@H]1O

The same reaction in each source database:
- MetaCyc RXN-11125: (L-cysteinyl)adenylate + a [PchE non-ribosomal peptide synthase] => an L-cysteinyl-[PchE non-ribosomal peptide synthase] + AMP + H+
